cis-3-hydroxy-L-proline hydro-lyase (1-pyrroline-2-carboxylate-forming)
KEGG reaction R11625

Equation
cis-3-Hydroxy-L-proline <=> 1-Pyrroline-2-carboxylate + H2O

Compounds
- H2O (C00001, H2O)
- 1-Pyrroline-2-carboxylate (C03564, C5H7NO2)
- cis-3-Hydroxy-L-proline (C19706, C5H9NO3)

Substrate-product pairs
- 1-Pyrroline-2-carboxylate / cis-3-Hydroxy-L-proline (RC01139)

Pathways
- Arginine and proline metabolism (map00330)

Enzymes
- cis-L-3-hydroxyproline dehydratase (EC 4.2.1.171)

Orthologs
- cis-L-3-hydroxyproline dehydratase (lhpI, K09123)
- cis-L-3-hydroxyproline dehydratase (c3lhypd, K21624)

Cross-references
- RHEA: 47627
